Reaction: H(+) [side 1] + ADP [side 1] + 1-(9Z,12Z-octadecadienoyl)-sn-glycero-3-phosphoethanolamine [side 2] + phosphate [side 1] = ATP [side 1] + 1-(9Z,12Z-octadecadienoyl)-sn-glycero-3-phosphoethanolamine [side 1] + H2O [side 1]
Mass and charge balanced. Transport between compartments.

The same reaction in each source database:
- ModelSEED: H2O [inside] + ATP [inside] + 1-(9Z,12Z-octadecadienoyl)-sn-glycero-3-phosphoethanolamine [inside] = ADP [inside] + Phosphate [inside] + H+ [inside] + 1-(9Z,12Z-octadecadienoyl)-sn-glycero-3-phosphoethanolamine [outside]

Names: Mg2+-ATPase; 3.6.3.1-RXN.ce.metaexp.CPD-8356_CPD-8356; ATP phosphohydrolase (phospholipid-flipping); aminophospholipid-transporting ATPase; flippase; phospholipid-translocating ATPase
EC numbers: 3.6.3.1 (Transferred entry: 7.6.2.1)
Source identifiers: ModelSEED rxn18289
MetaNetX MNXR174616
